Enzyme: pantoate 4-dehydrogenase
EC 1.1.1.106
Class: Oxidoreductases > Acting on the CH-OH group of donors > With NAD+ or NADP+ as acceptor
Systematic name: (R)-pantoate:NAD+ 4-oxidoreductase
Also called: pantoate dehydrogenase; pantothenase; D-pantoate:NAD+ 4-oxidoreductase

[Reaction]
  (R)-pantoate + NAD+ = (R)-4-dehydropantoate + NADH + H+

[Reactions in KEGG]
  (R)-Pantoate + NAD+ <=> (R)-4-Dehydropantoate + NADH + H+ (R02471)

[Substrates]
  (R)-pantoate; NAD+

[Products]
  (R)-4-dehydropantoate; NADH; H+

[Pathways]
  Pantothenate and CoA biosynthesis (map00770)

[History]
  EC 1.1.1.106 created 1972, modified 1976

[References]
  Goodhue CT and Snell EE. The bacterial degradation of pantothenic acid. 3. Enzymatic formation of aldopantoic acid. Biochemistry 5:403-8 (1966) PMID:4287370
